SET3 (SGD:S000001737)
Organism: Saccharomyces cerevisiae S288C
Type: Gene Ontology causal activity model

Annotated activities:
- SET3 has histone H3K4me3 reader activity [PMID 17142463]
- SET3 acts in regulation of DNA-templated transcription [PMID 19379692]
- SET3 acts causally upstream of or within transcription initiation-coupled chromatin remodeling [PMID 35579426]
- SET3 acts in negative regulation of meiotic nuclear division [PMID 11711434]
- SET3 has zinc ion binding [PMID 30358795]
Other statements:
- SET3 (part of Rpd3L-Expanded complex) [PMID 19040720]
- SET3 (part of Set3 complex) [PMID 11711434]